Pathway: L-methionine biosynthesis via de novo pathway
Organism: Catharanthus roseus (Madagascar periwinkle) (Vinca rosea)

Class: Amino-acid biosynthesis

Sub-pathway: L-methionine from L-homocysteine (MetE route)
Step 1 of 1: 5-methyltetrahydropteroyltriglutamate--homocysteine methyltransferase, gene METE, UniProt Q42699, EC 2.1.1.14
  5-methyltetrahydropteroyltri-L-glutamate + L-homocysteine = tetrahydropteroyltri-L-glutamate + L-methionine [RHEA:21196]
  Cofactors: Zn(2+)
  Location: Cytoplasm
